RNA primer-DNA primer:origin duplex:PCNA (RNA primer-DNA primer:origin duplex:PCNA  [nucleoplasm])
Signalling relations curated in SPIKE. Organism: Homo sapiens.
Generated from Reactome RNA_primer_DNA_primer_origin_duplex_PCNA___nucleoplasm_1

- Complex with members: PCNA, DNA polymerase alpha:primase
- Member of: Processive complex (complex)